Organism: Gloeobacter violaceus PCC 7421
Source: RegPrecise 3
Regulator type: Transcription factor
Regulation mode: activator (repressor)
Size: 2 genes in 1 operons
Method: comparative genomics reconstruction; positions are relative to the first gene's start codon

Regulated operons:
- psbL-psbJ. Site: ATGCAGTTTATCCAG at -36 (score 3.9). Genes: psbL (gvip111): photosystem II protein L; psbJ (gvip112): photosystem II protein J.

Regulon: NtcB regulon
Biological process: Nitrogen assimilation
Effector: Nitrite
Regulator family: LysR
Regulator locus tag: gvip213
Regulog: NtcB - Cyanobacteria
